Automatic matches of the figure's words to Mus musculus gene names (unchecked): oh, Cyp7a1, Cyp46a1

Caption: Some primary products of 7-DHC oxidation found in patients with SLOS. Further metabolic products are shown in . Full stereochemistry is shown only for the initial sterol in the pathways. Systematic names given in parenthesis. Enzymes are indicated where known. Broken arrows indicate postulated pathway.
Paper: Cholesterolomics: An update. William J. Griffiths, et al. Anal Biochem. 2017 May 1;524:56-67. PMC5378159, F5
Pathway figure: Some primary products of 7-DHC oxidation found in patients with SLOS
